DDN, (b) GDNMES, and (c) GDNnon-MES of Integrin AIIb B3 signaling (M760) pathway
KNOWLEDGE-ASSISTED APPROACH TO IDENTIFY PATHWAYS WITH DIFFERENTIAL DEPENDENCIES. Gil Speyer, et al. Pac Symp Biocomput. ;21:33-44. PMC4721243, F3

(a) DDN, (b) GDNMES, and (c) GDNnon-MES of Integrin αIIb β3 signaling (M760) pathway

Text mining of the figure suggests these Homo sapiens genes: SHC1, RAPGEF3, RASGRP1, RASGRP2, FGB, CRK, CSK, GRB2, RAPGEF4, PTK2, APBB1IP, ITGB3, PDPK1, SOS1, SYK, FGA, RAP1A, PTPN1, SRC, BCAR1, FGG, TLN1, DDN
